Tentative hypothesis for the mechanisms via which Cur and GB slows cysts development
Combination of curcumin and ginkgolide B inhibits cystogenesis by regulating multiple signaling pathways. Yousong Li, et al. Mol Med Rep. 2021 Mar;23(3):195. PMC7821343, F8

Tentative hypothesis for the mechanisms via which Cur and GB slows cysts development. It was proposed that the cyst structure may be formed as a result of central area cell apoptosis mediated by JNK and surrounding area cell proliferation mediated by ERFR/ERK, p38 and PI3K/mTOR. Cur is more effective compared with GB in inhibiting the JNK signaling pathway, which leads to thick-walled cysts after treatment with Cur and thin-walled cysts after GB treatment. Moreover, Cur combined with GB induces cysts to form round shaped cell colonies. Cur, curcumin; GB, ginkgolide B.
